Gene list: MOON_TETRAPYRROLE_DIFF
Species: Arabidopsis thaliana
Database: PlantGSEA
Description: Promoters of genes for the tetrapyrrole pathway in Arabidopsis (Table S2 PubmedID:18591656)
Collection: Literature

Genes (38):
- ALB1 (ALBINA 1)
- AT4G18490 (uncharacterized protein)
- AT5G63290 (Radical SAM superfamily protein)
- CH1 (Pheophorbide a oxygenase family protein with Rieske 2Fe-2S domain-containing protein)
- CHLI2 (magnesium chelatase i2)
- CHLM (magnesium-protoporphyrin IX methyltransferase)
- CRD1 (dicarboxylate diiron protein, putative (Crd1))
- FC1 (ferrochelatase 1)
- FC2 (LAMMER-type protein kinase AFC2)
- FLU (Tetratricopeptide repeat (TPR)-like superfamily protein)
- G4 (UbiA prenyltransferase family protein)
- GSA1 (glutamate-1-semialdehyde-2,1-aminomutase)
- GSA2 (glutamate-1-semialdehyde 2,1-aminomutase 2)
- GUN4 (protein GENOMES UNCOUPLED 4)
- GUN5 (magnesium-chelatase subunit chlH, chloroplast, putative / Mg-protoporphyrin IX chelatase, putative (CHLH))
- HEMA1 (Glutamyl-tRNA reductase family protein)
- HEMA2 (Glutamyl-tRNA reductase family protein)
- HEMA3 (Glutamyl-tRNA reductase family protein)
- HEMB1 (Aldolase superfamily protein)
- hemb2 (Aldolase superfamily protein)
- HEMC (hydroxymethylbilane synthase)
- HEMD (uroporphyrinogen-III synthase family protein)
- HEME1 (Uroporphyrinogen decarboxylase)
- HEME2 (Uroporphyrinogen decarboxylase)
- hemf2 (Coproporphyrinogen III oxidase)
- HEMG2 (Flavin containing amine oxidoreductase family)
- HO2 (heme oxygenase 2)
- HO3 (heme oxygenase 3)
- HO4 (heme oxygenase 4)
- HY2 (phytochromobilin:ferredoxin oxidoreductase, chloroplast / phytochromobilin synthase (HY2))
- LIN2 (Coproporphyrinogen III oxidase)
- PCB2 (NAD(P)-binding Rossmann-fold superfamily protein)
- POR C (protochlorophyllide oxidoreductase C)
- PORA (protochlorophyllide oxidoreductase A)
- PORB (protochlorophyllide oxidoreductase B)
- PPOX
- TED4 (Plant heme oxygenase (decyclizing) family protein)
- UPM1 (urophorphyrin methylase 1)
